# (GlcNAc)3 (Man)3
KEGG glycan G12238

Properties:
- Mass: 1114
- Composition: (GlcNAc)3 (Man)3

Cross-references:
- CCSD
- GlyTouCan: G53635AG
- JCGGDB: JCGG-STR015901
